EC 2.4.99.16: starch synthase (maltosyl-transferring) (BRENDA)
Reaction: alpha-maltose 1-phosphate + [(1->4)-alpha-D-glucosyl]n = phosphate + [(1->4)-alpha-D-glucosyl]n+2
Class: Transferases > Glycosyltransferases > Transferring other glycosyl groups
Synonyms: alpha-maltose 1-phosphate:(1->4)-alpha-D-glucan 4-alpha-D-maltosyltransferase, alpha1,4-glucan:maltose-1-P maltosyltransferase, GlgE isoform I, GMPMT, maltosyl transferase
MetaCyc pathways: glycogen biosynthesis III (from alpha-maltose 1-phosphate)

Elbein, A.D.; Pastuszak, I.; Tackett, A.J.; Wilson, T.; Pan, Y.T. Last step in the conversion of trehalose to glycogen: a mycobacterial enzyme that transfers maltose from maltose 1-phosphate to glycogen (2010), J. Biol. Chem., 285, 9803-9812.
Organisms: Mycolicibacterium smegmatis, Mycolicibacterium smegmatis ATCC 14468
Protein: glgE (Q9RP48) [Mycolicibacterium smegmatis, Mycolicibacterium smegmatis ATCC 14468]
Natural substrates and products: alpha-maltose 1-phosphate + [(1->4)-alpha-D-glucosyl]n -> phosphate + [(1->4)-alpha-D-glucosyl]n+2 [Mycolicibacterium smegmatis, Mycolicibacterium smegmatis ATCC 14468]
Substrates and products: alpha-maltose 1-phosphate + [(1->4)-alpha-D-glucosyl]n <=> phosphate + [(1->4)-alpha-D-glucosyl]n+2 (liver, oyster, or mycobacterial glycogens are the best acceptors, amylopectin has good activity, but amylose is a poor acceptor. GMPMT also appears to be able to catalyze arsenolysis of glycogen with release of malto-oligosaccharides or at least maltotriose) [Mycolicibacterium smegmatis, Mycolicibacterium smegmatis ATCC 14468]; GMPMT requires a high-molecular weight alpha-1,4-glucan as the acceptor. The enzyme can also transfer maltosyl units to maltosaccharides, e.g. maltotetraose to maltohexaose, overview [Mycolicibacterium smegmatis, Mycolicibacterium smegmatis ATCC 14468]
Inhibitors (-): 1,4-dideoxy-1,4-imino-D-arabinitol [Mycolicibacterium smegmatis]; arsenate [Mycolicibacterium smegmatis]; ATP (strong inhibition) [Mycolicibacterium smegmatis]; D-glucose 1-phosphate (slight inhibition) [Mycolicibacterium smegmatis]; D-glucose 6-phosphate (slight inhibition) [Mycolicibacterium smegmatis]; diphosphate (slight inhibition) [Mycolicibacterium smegmatis]; maltosaccharides (compete with glycogen for the transferred maltose) [Mycolicibacterium smegmatis]; no inhibition by isofagomine or acarbose [Mycolicibacterium smegmatis]; phosphate [Mycolicibacterium smegmatis]
KM: kinetics, overview [Mycolicibacterium smegmatis]
Specific activity: 0.76 µmol/min/mg (purified enzyme, pH 7.0, 37°C) [Mycolicibacterium smegmatis]
Function: metabolism (the enzyme catalyzes the last step in the conversion of trehalose to glycogen transfering maltose from maltose 1-phosphate to glycogen. Trehalose synthase, maltokinase, and GMPMT represent an additional pathway of glycogen synthesis using trehalose as the source of glucose) [Mycolicibacterium smegmatis]
pH optimum: 7 (assay at) [Mycolicibacterium smegmatis]
Temperature optimum: 37 °C (assay at) [Mycolicibacterium smegmatis]
Purification: native enzyme GMPMT 89fold by ammonium sulfate fractionation, dialysis, anion exchange chromatography and gel filtration [Mycolicibacterium smegmatis]
Names used: alpha1,4-glucan:maltose-1-P maltosyltransferase [Mycolicibacterium smegmatis]; GMPMT [Mycolicibacterium smegmatis]

Syson, K.; Stevenson, C.E.; Rashid, A.M.; Saalbach, G.; Tang, M.; Tuukkanen, A.; Svergun, D.I.; Withers, S.G.; Lawson, D.M.; Bornemann, S. Structural insight into how Streptomyces coelicolor maltosyl transferase GlgE binds alpha-maltose 1-phosphate and forms a maltosyl-enzyme intermediate (2014), Biochemistry, 53, 2494-2504.
Organisms: Streptomyces coelicolor
Protein: glgE1 (Q9L1K2)
Natural substrates and products: alpha-maltose 1-phosphate + [(1->4)-alpha-D-glucosyl]n -> phosphate + [(1->4)-alpha-D-glucosyl]n+2
Substrates and products: 2-deoxy-2-fluoro-alpha-maltosyl fluoride + maltotetraose -> ?
Inhibitors (-): 2-deoxy-2-fluoro-alpha-maltosyl fluoride (after preincubation for 5 min with 1 mM substrate analogue 2-deoxy-2-fluoro-alpha-maltosyl fluoride, 70% of the normal activity with alpha-maltose 1-phosphate is lost)
Variants: D394A (the maltosyl transferase activity of the mutant is more than 4 orders of magnitude lower than that of the wild type protein); E423A (the mutant turns over alpha-maltose 1-phosphate about 500times slower than the wild type enzyme)
Subunits: homodimer (x-ray crystallography)
Crystal structure: alpha-maltose 1-phosphate bound to a D394A mutant and beta-2-deoxy-2-fluoromaltosyl-enzyme intermediate with a E423A mutant is crystallized with 15% (w/v) polyethylene glycol 3350, 0.2 M sodium citrate, and 15% (w/v) ethylene glycol
Names used: alpha-maltose 1-phosphate:(1->4)-alpha-D-glucan 4-alpha-D-maltosyltransferase; GlgE isoform I; maltosyl transferase

Rashid, A.M.; Batey, S.F.; Syson, K.; Koliwer-Brandl, H.; Miah, F.; Barclay, J.E.; Findlay, K.C.; Nartowski, K.P.; Khimyak, Y.Z.; Kalscheuer, R.; Bornemann, S. Assembly of alpha-glucan by GlgE and GlgB in Mycobacteria and Streptomycetes (2016), Biochemistry, 55, 3270-3284 .
Organisms: Mycobacterium tuberculosis, Mycobacterium tuberculosis ATCC 25618, Streptomyces coelicolor, Streptomyces coelicolor ATCC BAA-471
Protein: glgE (P9WQ17) [Mycobacterium tuberculosis, Mycobacterium tuberculosis ATCC 25618]; glgE1 (Q9L1K2) [Streptomyces coelicolor, Streptomyces coelicolor ATCC BAA-471]
Function: metabolism (the following assembly mechanism is proposed. Polymer synthesis starts with GlgE and its donor substrate, alpha-maltose 1-phosphate, yielding a linear oligomer with a degree of polymerization (of about 16) sufficient for GlgB to introduce a branch. Branching involves strictly intrachain transfer to generate a C chain (the only constituent chain to retain its reducing end), which now bears an A chain (a nonreducing end terminal branch that does not itself bear a branch). GlgE preferentially extends A chains allowing GlgB to act iteratively to generate new A chains emanating from B chains (nonterminal branches that themselves bear a branch). Although extension and branching occur primarily with A chains, the other chain types are sometimes extended and branched such that some B chains (and possibly C chains) bear more than one branch) [Streptomyces coelicolor, Mycobacterium tuberculosis]
Names used: GlgE [Streptomyces coelicolor, Mycobacterium tuberculosis]

Lee, W.L.; Hsu, T.W.; Hung, W.C.; Fang, J.M. A copper(ii)-dipicolylamine-coumarin sensor for maltosyltransferase assay (2019), Dalton Trans., 48, 8026-8029 .
Organisms: Mycobacterium tuberculosis, Mycobacterium tuberculosis ATCC 25618
Protein: glgE (P9WQ17) [Mycobacterium tuberculosis, Mycobacterium tuberculosis ATCC 25618]
Application: drug development (a coumarin-based Cu(II)-mDPA sensor (Cu-1b) is developed using internal charge transfer as the sensing mechanism for the selective detection of phosphate ions in HEPES buffer with an association constant of 140000/M. The Cu(II)-di(methylpyridylmethyl)amine-coumarin sensor acts as a robust and sensitive sensor to probe the enzyme-catalyzed reaction. This fluorescence turn-on assay may facilitate the screening of GlgE inhibitors for the discovery of new anti-tuberculosis drugs) [Mycobacterium tuberculosis]
Names used: GlgE [Mycobacterium tuberculosis]

Syson, K.; Stevenson, C.E.; Miah, F.; Barclay, J.E.; Tang, M.; Gorelik, A.; Rashid, A.M.; Lawson, D.M.; Bornemann, S. Ligand-bound structures and site-directed mutagenesis identify the acceptor and secondary binding sites of Streptomyces coelicolor maltosyltransferase GlgE (2016), J. Biol. Chem., 291, 21531-21540 .
Organisms: Streptomyces coelicolor, Streptomyces coelicolor ATCC BAA-471
Protein: glgE1 (Q9L1K2) [Streptomyces coelicolor, Streptomyces coelicolor ATCC BAA-471]
Natural substrates and products: alpha-maltose 1-phosphate + [(1->4)-alpha-D-glucosyl]n -> phosphate + [(1->4)-alpha-D-glucosyl]n+2 [Streptomyces coelicolor, Streptomyces coelicolor ATCC BAA-471]
Substrates and products: alpha-maltose 1-phosphate + [(1->4)-alpha-D-glucosyl]n -> phosphate + [(1->4)-alpha-D-glucosyl]n+2 (acceptor and secondary binding sites are identified. The sugar residues in the acceptor subsites +1 to +5 are oriented such that they disfavor the binding of malto-oligosaccharides that bear branches at their 6-positions, consistent with the known acceptor chain specificity of GlgE. A secondary binding site remote from the catalytic center is identified. This site is capable of binding a branched alpha-glucan and is most likely involved in guiding acceptors toward the donor site because its disruption kinetically compromises the ability of GlgE to extend polymeric substrates) [Streptomyces coelicolor, Streptomyces coelicolor ATCC BAA-471]
Function: drug target (the enzyme has been genetically validated as a target for tuberculosis therapies) [Streptomyces coelicolor]; metabolism (the enzyme is involved inx02alpha-glucan biosynthesis in bacteria) [Streptomyces coelicolor]
Names used: alpha-maltose 1-phosphate:(1->4)-alpha-D-glucan 4-alpha-D-maltosyltransferase [Streptomyces coelicolor]; maltosyltransferase GlgE [Streptomyces coelicolor]

Miah, F.; Bibb, M.J.; Barclay, J.E.; Findlay, K.C.; Bornemann, S. Developmental delay in a Streptomyces venezuelae glgE null mutant is associated with the accumulation of alpha-maltose 1-phosphate (2016), Microbiology, 162, 1208-1219 .
Organisms: Streptomyces venezuelae, Streptomyces venezuelae ATCC 10712
Protein: glgE (F2R411) [Streptomyces venezuelae, Streptomyces venezuelae ATCC 10712]
Function: malfunction (a constructed DELTAglgE null mutant strain was viable but shows a delayed developmental phenotype when grown on maltose, giving less cell mass and delayed sporulation. Pre-spore cells and spores of the mutant are frequently double the length of those of the wild-type, implying impaired cross-wall formation, and spores show reduced tolerance to stress. The mutant accumulates alpha-maltose 1-phosphate and maltose but no alpha-glucan) [Streptomyces venezuelae]